Transcription factor: Nkx3-1 (NK3 homeobox 1)
Species: Mus musculus
Database: TRRUST v2
Content: regulatory links found by sentence-based text mining and checked by hand

Activated targets (1):
- Acta2 (actin alpha 2, smooth muscle, aorta): PMID 19797053

Repressed targets (1):
- Ar (androgen receptor): PMID 16697957

Targets, direction not stated (1):
- Actg2 (actin, gamma 2, smooth muscle, enteric): PMID 10993896
